Adiponectin and metabolic cardiovascular diseases: Therapeutic opportunities and challenges
Adiponectin and metabolic cardiovascular diseases: Therapeutic opportunities and challenges. Xiaotian Lei, et al. Genes Dis. 2023 Jul;10(4):1525-1536. PMC10311114, F2

The mechanism by which adiponectin promotes angiogenesis. Adiponectin stimulates angiogenesis to repair damaged blood vessels: globular adiponectin reverses high glucose-impaired functions of endothelial progenitor cells (EPC) through the restoration of eNOS activity and p38 MAPK-related mechanisms; full-length adiponectin increases endothelial cell proliferation and the expression of MMP-2, MMP-9 and vascular endothelial growth factor; adiponectin stimulates angiogenesis via the AMPK-eNOS pathway and Akt signaling and increases endothelial cell proliferation and migration in vitro via the AdipoR1 and AMPK-Akt pathways.

Possible Homo sapiens genes, matched automatically to the figure's text: ADIPOR1, ADIPOR2, CDH13
